RAD54B (Homo sapiens): relations recorded in Comparative Toxicogenomics Database
This database curates links between chemicals and genes. Its gene-to-gene pairs are inferred by rule, often only because both genes are linked to the same chemical, so the cited papers may not show a direct effect.

RAD54B has its expression controlled by INS [PMID 28628672]; NOG [PMID 27188386]; PIK3CA [PMID 20453058]; PPARA [PMID 19710929]; TP53 [PMID 32905825].
RAD54B is affected by 17beta-estradiol [PMID 31614463]; 17beta-hydroxy-5alpha-androstan-3-one [PMID 29581250]; 3-isobutyl-1-methyl-7H-xanthine [PMID 28628672]; 4,4'-sulfonyldiphenol [PMID 28628672, 31601247]; 5-fluorouracil [PMID 16557594]; Arsenic Trioxide [PMID 20458559, 22521957]; CGP 52608 [PMID 28238834]; Copper [PMID 20971185]; Enterolactone [PMID 19167446]; L-ascorbic acid [PMID 17639512]; Resveratrol [PMID 19167446]; acrolein [PMID 32699268]; aflatoxin B1 [PMID 20106945]; all-trans-retinoic acid [PMID 21934132]; alpha-pinene [PMID 32699268]; amphotericin B [PMID 28534445]; azathioprine [PMID 22623647]; benzo[a]pyrene [PMID 27901495]; benzo[a]pyrene diol epoxide I [PMID 20382639]; biphenyl-4-amine [PMID 32905825]; bisphenol A [PMID 25181051, 29275510, 32156529]; cadmium atom [PMID 35301059]; cannabidiol [PMID 36519830]; cisplatin [PMID 27392435]; clorgyline [PMID 19691856].
RAD54B is affected by copper(II) sulfate [PMID 19549813]; coumestrol [PMID 19167446]; cyclosporin A [PMID 20106945, 21632981, 25562108]; dexamethasone [PMID 28628672]; dicrotophos [PMID 28302478]; dorsomorphin [PMID 27188386]; doxorubicin [PMID 29803840]; geraniol [PMID 27683099]; indometacin [PMID 28628672]; leflunomide [PMID 28988120]; melphalan [PMID 22363485]; methyl methanesulfonate [PMID 23649840]; methylmercury chloride [PMID 23179753, 26272509, 27188386]; ochratoxin A [PMID 29098329]; ozone [PMID 32699268]; paracetamol [PMID 22230336, 33387578]; phenylmercury acetate [PMID 26272509, 27188386]; pirinixic acid [PMID 19710929]; quercetin [PMID 17639512, 21632981]; rotenone [PMID 18191903]; sodium arsenite [PMID 28589171]; sunitinib [PMID 31533062]; temozolomide [PMID 31758290]; trichostatin A [PMID 24935251, 26272509, 27188386]; valproic acid [PMID 23179753, 24383497, 24935251, 26272509, 27188386].
RAD54B is affected by volatile organic compound [PMID 32699268]; vorinostat [PMID 27188386].
RAD54B is in a complex with RORA.